Reaction: N-Acylsphingosine + CoA = sphing-4-enine + Acyl-CoA
Not balanced or not checked.
Compounds:
- N-Acylsphingosine (MNXM1105908; keggC:C00195), C19H36NO3*, charge 0, SMILES [*]C(=O)N[C@@H](CO)[C@H](O)/C=C/CCCCCCCCCCCCC
- CoA (MNXM727276; chebi:57287), C21H32N7O16P3S, charge -4, SMILES CC(C)(COP(=O)([O-])OP(=O)([O-])OC[C@H]1O[C@@H](N2C=NC3=C2N=CN=C3N)[C@H](O)[C@@H]1OP(=O)([O-])[O-])[C@@H](O)C(=O)NCCC(=O)NCCS
- sphing-4-enine (MNXM1364421; chebi:57756), C18H38NO2, charge 1, SMILES CCCCCCCCCCCCC/C=C/[C@@H](O)[C@@H]([NH3+])CO
- Acyl-CoA (MNXM729259; keggC:C00040), C22H35N7O17P3S*, charge 0, SMILES [*]C(=O)SCCNC(=O)CCNC(=O)[C@H](O)C(C)(C)COP(=O)(O)OP(=O)(O)OC[C@H]1O[C@@H](N2C=NC3=C2N=CN=C3N)[C@H](O)[C@@H]1OP(=O)(O)O

The same reaction in each source database:
- KEGG: Acyl-CoA + Sphingosine <=> CoA + N-Acylsphingosine

Names: acyl-CoA:sphingosine N-acyltransferase; sphingosine N-acyltransferase; sphingoid base N-palmitoyltransferase; very-long-chain ceramide synthase; ultra-long-chain ceramide synthase
EC numbers: 2.3.1.24 (sphingosine N-acyltransferase); 2.3.1.291 (sphingoid base N-palmitoyltransferase); 2.3.1.297 (very-long-chain ceramide synthase); 2.3.1.298 (ultra-long-chain ceramide synthase)
Source identifiers: KEGG R01496
MetaNetX MNXR147349
